Organism: Homo sapiens

Regulation collected from pathway and interaction resources:
1. Binding partners, no direction known: DSCC1 [HINT, HPRD; PMID 12930902, 33961781]; EIF4EBP1 [HPRD, InnateDB; PMID 16189514]; WBP4 [DOMINO, SPIKE; PMID 16055720]

Intercellular roles and location: intracellular

Target: CHTF8
Identifier: P0CG13
Protein name: Chromosome transmission fidelity protein 8 homolog